CBR3 (Homo sapiens): relations recorded in Recon X
Pathway Commons derived these pairs by rule from the database's reactions. Any PMIDs belong to those reactions, and may not test the pair.

CBR3 catalyses a step that follows the step catalysed by ALDH3A1 [PMID 8847485, 9799565, 9862787, 11368003]; ALDH9A1 [PMID 8847485, 9799565, 9862787, 11368003]; ALOX12 [PMID 1326548, 7929234, 9799565, 9862787, 11368003]; CBR1 [PMID 1326548, 7929234, 8244977, 9799565, 9862787, 11368003]; LTA4H [PMID 1326548, 7918238, 7929234, 9799565, 9862787, 11368003].
CBR3 catalyses a step that precedes the step catalysed by ALDH3A1 [PMID 8847485, 9799565, 9862787, 11368003]; ALDH9A1 [PMID 8847485, 9799565, 9862787, 11368003]; ALOX12 [PMID 1326548, 7929234]; CBR1 [PMID 1326548, 7929234, 8244977, 9799565, 9862787, 11368003].
CBR3 controls consumption of (6E,8Z,11Z,14Z,17Z)-5-oxoicosapentaenoic acid [PMID 8847485]; 10,11-dihydro-12-oxo-LTB4 [PMID 8244977, 9862787]; 11,12-dihydro-(12R)-hydroxyleukotriene C4 [PMID 8244977]; 11,12-dihydro-12-oxoleukotriene C4 [PMID 8244977]; 12-Oxo-20-carboxy-leukotriene B4 [PMID 8244977, 9862787]; 12-dehydro-leukotriene B4(1-) [PMID 9799565, 9862787, 11368003]; 12-oxo-10,11-dihydro-20-COOH-LTB4 [PMID 8244977, 9862787]; 20-COOH-10,11-dihydro-LTB4 [PMID 8847485, 9862787]; 5(S)-HETE [PMID 1326548, 7929234]; 5-HEPE [PMID 8847485]; 5-Oxo-6-trans-leukotriene B4 [PMID 9694844]; leukotriene B4(1-) [PMID 1326548, 7929234, 9799565, 9862787, 11368003].
CBR3 controls production of (6E,8Z,11Z,14Z,17Z)-5-oxoicosapentaenoic acid [PMID 8847485]; 10,11-dihydro-12-oxo-LTB4 [PMID 8244977, 9862787]; 11,12-dihydro-(12R)-hydroxyleukotriene C4 [PMID 8244977]; 11,12-dihydro-12-oxoleukotriene C4 [PMID 8244977]; 12-Oxo-20-carboxy-leukotriene B4 [PMID 8244977, 9862787]; 12-dehydro-leukotriene B4(1-) [PMID 9799565, 9862787, 11368003]; 12-oxo-10,11-dihydro-20-COOH-LTB4 [PMID 8244977, 9862787]; 20-COOH-10,11-dihydro-LTB4 [PMID 8847485, 9862787]; 5(S)-HETE [PMID 1326548, 7929234]; 5-HEPE [PMID 8847485]; 5-Oxo-6-trans-leukotriene B4 [PMID 9694844]; leukotriene B4(1-) [PMID 1326548, 7929234, 9799565, 9862787, 11368003].